hsa-miR-4680-3p
Homo sapiens, miRTarBase

Content: experimentally tested microRNA to target interactions; genes are those of the organism named

Weak evidence from HITS-CLIP, PMID 19536157 (1):
DHODH

Weak evidence from HITS-CLIP, PMID 23824327 (15):
- PLCG2 (phospholipase C gamma 2)
- CACNG8 (calcium voltage-gated channel auxiliary subunit gamma 8)
- SAMD4A (sterile alpha motif domain containing 4A)
- ENTHD1 (ENTH domain containing 1)
- FNBP1L (formin binding protein 1 like)
- NEGR1 (neuronal growth regulator 1)
- SPATS2 (spermatogenesis associated serine rich 2)
- PHF3 (PHD finger protein 3)
- PDE4C (phosphodiesterase 4C)
- ZNF440 (zinc finger protein 440)
- OTOG (otogelin)
- TLX1 (T cell leukemia homeobox 1)
- GJD3 (gap junction protein delta 3)
- RAB8A (RAB8A, member RAS oncogene family)
- HID1 (HID1 domain containing)

Weak evidence from HITS-CLIP, PMID 24906430 (1):
- ERBB2 (erb-b2 receptor tyrosine kinase 2)

Weak evidence from HITS-CLIP, PMID 27418678 (3):
MTHFD1 PRELID2 RAI1

Weak evidence from PAR-CLIP, PMID 20371350 (5):
CLDN12, DCAF17, MSH6, PAGR1, RO60

Weak evidence from PAR-CLIP, PMID 21572407 (9):
- CDCA4 (cell division cycle associated 4)
- DYNC1LI2 (dynein cytoplasmic 1 light intermediate chain 2)
- E2F3 (E2F transcription factor 3)
- GEMIN2 (gem nuclear organelle associated protein 2)
- HSPA13 (heat shock protein family A (Hsp70) member 13)
- NUCKS1 (nuclear casein kinase and cyclin dependent kinase substrate 1)
- SMU1 (SMU1 DNA replication regulator and spliceosomal factor)
- SPRYD4 (SPRY domain containing 4)
- ZNF267 (zinc finger protein 267)

Weak evidence from PAR-CLIP, PMID 22012620 (5):
LSAMP, FEM1C, JADE1, FNBP1, CDK6

Weak evidence from PAR-CLIP, PMID 22100165 (10):
- DTWD2 (DTW motif tRNA-uridine aminocarboxypropyltransferase 2)
- FAM9C (family with sequence similarity 9 member C)
- LAPTM5 (lysosomal protein transmembrane 5)
- PEX2 (peroxisomal biogenesis factor 2)
- RNF13 (ring finger protein 13)
- SETD9 (SET domain containing 9)
- SMC3 (structural maintenance of chromosomes 3)
- SMYD2 (SET and MYND domain containing 2)
- TSC22D2 (TSC22 domain family member 2)
- WNT5A (Wnt family member 5A)

Weak evidence from PAR-CLIP, PMID 22291592 (1):
- HEMK2 (HemK methyltransferase 2, ETF1 glutamine and histone H4 lysine)

Weak evidence from PAR-CLIP, PMID 23446348 (11):
PEX13, FOXN2, TMEM100, SEPTIN2, DDX3X, YOD1, PDPK1, PSD3, SHOC2, ATAD5, CYSTM1

Weak evidence from PAR-CLIP, PMID 23592263 (4):
KLHDC3, LPP, PLAGL2, PRICKLE4

Weak evidence from PAR-CLIP, PMID 24398324 (3):
BRD3, PRICKLE2, TBK1

Weak evidence from PAR-CLIP, PMID 26701625 (1):
UGT3A1

Weak evidence from PAR-CLIP, PMID 27292025 (1):
ATOX1
